MNXR187768: (-)-9beta-pimara-7,15-dien-19-al monooxygenase

Reaction: 9beta-pimara-7,15-dien-19-al + Reduced flavin + O2 = 9beta-pimara-7,15-dien-19-oate + Flavin + H2O
Not balanced or not checked.

The same reaction in each source database:
- ModelSEED rxn48026 ((-)-9beta-pimara-7,15-dien-19-al monooxygenase): O2 + Reduced flavin + 9beta-Pimara-7,15-dien-19-al = H2O + 2 H+ + Flavin + 9beta-Pimara-7,15-dien-19-oate
